MNXR202082: reaction in the MetaNetX namespace

Reaction: a uridine in mRNA (MNXM1090934) + NH4(+) (MNXM729302) = a cytidine in mRNA (MNXM1091043) + H2O (WATER)
Not balanced or not checked.
Compounds:
- a uridine in mRNA (MNXM1090934; rheaG:14658)
- NH4(+) (MNXM729302; chebi:28938), H4N, charge 1, SMILES [H][N+]([H])([H])[H]
- a cytidine in mRNA (MNXM1091043; rheaG:15145)
- H2O (WATER; mnx:WATER), H2O, charge 0, SMILES [H]O[H]

The same reaction in each source database:
- Rhea 74355: a cytidine in mRNA + H2O + H(+) = a uridine in mRNA + NH4(+)
